Equation: 15-cis-phytoene + 4 A = all-trans-lycopene + 4 AH2
Left side:
- 15-cis-phytoene: CHEBI:27787; formula C40H64, charge 0; SMILES CC(C)=CCC/C(C)=C/CC/C(C)=C/CC/C(C)=C/C=C\C=C(/C)CC/C=C(\C)CC/C=C(\C)CCC=C(C)C
- 4 x A [hydrogen acceptor]: CHEBI:13193; formula R, charge 0; SMILES *
Right side:
- all-trans-lycopene [lycopene]: CHEBI:15948; formula C40H56, charge 0; SMILES CC(C)=CCC/C(C)=C/C=C/C(C)=C/C=C/C(C)=C/C=C/C=C(C)/C=C/C=C(C)/C=C/C=C(\C)CCC=C(C)C
- 4 x AH2 [hydrogen donor]: CHEBI:17499; formula H2R, charge 0; SMILES [H]*[H]
Reaction SMILES (left to right): CC(C)=CCC/C(C)=C/CC/C(C)=C/CC/C(C)=C/C=C\C=C(/C)CC/C=C(\C)CC/C=C(\C)CCC=C(C)C.*.*.*.*>>CC(C)=CCC/C(C)=C/C=C/C(C)=C/C=C/C(C)=C/C=C/C=C(C)/C=C/C=C(C)/C=C/C=C(\C)CCC=C(C)C.[H]*[H].[H]*[H].[H]*[H].[H]*[H]
Status: approved, chemically balanced.

Enzymes curated in Swiss-Prot (3 proteins, 3 organisms):
- Pantoea ananas (Erwinia uredovora): crtI (P21685; experimental; PMID:1400305)
- Paracoccus sp. (strain N81106 / MBIC 01143) (Agrobacterium aurantiacum): crtI (P54978)
- Pseudescherichia vulneris (Escherichia vulneris): crtI (P22871)

Literature: PMID:1400305

Enzyme classification: EC 1.3.99.31, phytoene desaturase (lycopene-forming)
Cross-references: KEGG R09716; MetaCyc RXN-12414
Comment: Multi-step reaction: RHEA:30603 + RHEA:30607 + RHEA:30611 + RHEA:30623
Rhea entry RHEA:15585.
